GRM7: pathway-derived functional interactions
Reactome functional interaction network. Organism: Homo sapiens.

- GRM7 is acted on by [catalysis] GRK1, GRK2, GRK3, GRK4, GRK5, GRK6, GRK7.
- GRM7 is functionally linked, without direction, to [same complex, shared input] ARRB1, ARRB2, GNAI1, GNAI2, GNAI3, GNAO1, GNAT3, GNB1, GNG10, GNG12, GNG13, GNG2, GNG3, GNG4, GNG5, GNG7, GNG8, GNGT1, GNGT2.
- GRM7 is inhibited by (-) [inhibition] GPSM1, GPSM3.